dolichol monophosphate
Homo sapiens, Comparative Toxicogenomics Database, MeSH C028306

Dolichol monophosphate results in decreased activity of protein:
- MVK (PMID 9392419)

Interactions in context:
- dolichol monophosphate inhibits the reaction [MVK protein results in increased hydrolysis of Adenosine Triphosphate] (PMID 9392419)
- dolichol monophosphate inhibits the reaction [MVK protein results in increased phosphorylation of Mevalonic Acid] (PMID 9392419)
